ATOH8: pathway-derived functional interactions
Reactome functional interaction network. Organism: Homo sapiens.

- ATOH8 is acted on by [expression control] TCF7L2.